A compound

Properties
* Formula: C7H5Cl3
* Exact mass: 193.9457
* Mol weight: 195.47

The compound described above: Benzotrichloride
KEGG compound C19166

Cross-references
* CAS: 98-07-7
* PubChem: 124489838
